UBA1: innate immunity interactions
Curated in InnateDB. Organism: Homo sapiens.

CDK2 interacts with UBA1 (physical association). coimmunoprecipitation, embryonic stem cell line, PMID 21319273; affinity chromatography technology, PMID 21319273
Complex of 17 interactors (physical association). anti tag coimmunoprecipitation, epithelial cell, embryonic kidney cell line, PMID 21827211
Complex of 3 interactors (ubiquitination; UBE2D1 as enzyme, RELA as enzyme target, UBA1 as enzyme). ubiquitination reaction, epithelial cell, cervical cancer cell line, PMID 14690596
Complex of 4 interactors (physical interaction). ubiquitination reaction, PMID 17460044
Complex of 4 interactors (ubiquitination reaction; MDM2 as enzyme, IRF2 as enzyme target, UBA1 as enzyme, UBE2D1 as enzyme). enzymatic study, PMID 19032150
Complex of 4 interactors (ubiquitination reaction; TRIM23 as enzyme, UBA1 as enzyme, UBE2C as enzyme). enzymatic study, PMID 20724660
Complex of 4 interactors (ubiquitination reaction; TRIM23 as enzyme, UBA1 as enzyme, UBE2D1 as enzyme). enzymatic study, PMID 20724660
Complex of 4 interactors (ubiquitination reaction; TRIM23 as enzyme, UBA1 as enzyme, UBE2D2 as enzyme). enzymatic study, PMID 20724660
Complex of 4 interactors (ubiquitination reaction; TRIM23 as enzyme, UBA1 as enzyme, UBE2D3 as enzyme). enzymatic study, PMID 20724660
Complex of 4 interactors (ubiquitination reaction; TRIM23 as enzyme, UBA1 as enzyme, UBE2V2 as enzyme). enzymatic study, PMID 20724660
Complex of 4 interactors (ubiquitination; CDC34 as enzyme, NFKBIA as enzyme target, BTRC as enzyme, UBA1 as enzyme). ubiquitination reaction, PMID 10437795
Complex of 4 interactors (ubiquitination; RNF125 as enzyme, DDX58 as enzyme target, UBA1 as enzyme, UBE2D1 as enzyme). ubiquitination reaction, PMID 17460044
Complex of 4 interactors (ubiquitination; RNF125 as enzyme, DDX58 as enzyme target, UBA1 as enzyme, UBE2D2 as enzyme). ubiquitination reaction, PMID 17460044
Complex of 4 interactors (ubiquitination; RNF125 as enzyme, IFIH1 as enzyme target). ubiquitination reaction, PMID 17460044
Complex of 4 interactors (ubiquitination; UBE2D1 as enzyme, NFKBIA as enzyme target, BTRC as enzyme, UBA1 as enzyme). ubiquitination reaction, PMID 10437795
Complex of 5 interactors (ubiquitination reaction; BIRC2 as enzyme, BIRC2 as enzyme target, UBA1 as enzyme, UBE2N as enzyme, TMEM189-UBE2V1 as enzyme). enzymatic study, embryonic kidney cell line, PMID 18570872
Complex of 5 interactors (ubiquitination reaction; BIRC3 as enzyme, BIRC3 as enzyme target, UBA1 as enzyme, UBE2N as enzyme, TMEM189-UBE2V1 as enzyme). enzymatic study, embryonic kidney cell line, PMID 18570872
Complex of 5 interactors (ubiquitination reaction; BIRC3 as enzyme, RIPK1 as enzyme target, UBA1 as enzyme, UBE2N as enzyme, TMEM189-UBE2V1 as enzyme). enzymatic study, embryonic kidney cell line, PMID 18570872
Complex of 5 interactors (ubiquitination reaction; PELI1 as enzyme, RIPK1 as enzyme target, UBA1 as enzyme, UBE2N as enzyme, TMEM189-UBE2V1 as enzyme). enzymatic study, PMID 19734906
Ubiquitination reaction involving UBA1 and UBB (ubiquitination reaction). ubiquitinase assay, T cell, T-lymphocyte cell line, PMID 24816145